Desmosterol
Mus musculus, Comparative Toxicogenomics Database, MeSH D003897

Desmosterol results in increased expression of mRNA:
- Abca1, Scd1, Srebf1 (PMID 19260826)

Desmosterol results in decreased expression of protein:
- Hmgcr, Insig1, Ldlr (PMID 19260826)

Desmosterol results in increased expression of protein:
- Srebf1 (PMID 19260826)

Interactions in context:
- [1-Methyl-3-isobutylxanthine co-treated with butylbenzyl phthalate co-treated with INS protein] results in increased abundance of Desmosterol analog (PMID 26820058)
- [1-Methyl-3-isobutylxanthine co-treated with Dexamethasone co-treated with INS protein] results in increased abundance of Desmosterol analog (PMID 26820058)

Effects on cell and tissue processes:
- Desmosterol inhibits the reaction [Lovastatin results in decreased cell population proliferation], in Phagocytes, Cell Line (PMID 19260826)
- [cariprazine results in decreased cholesterol biosynthetic process] which results in decreased abundance of Desmosterol, in Neural Stem Cells, Cell Line, Tumor (PMID 29698737)
- [cariprazine results in decreased cholesterol biosynthetic process] which results in decreased abundance of Desmosterol, in Cerebral Cortex (PMID 29698737)
- [cariprazine results in decreased cholesterol biosynthetic process] which results in decreased abundance of Desmosterol, in Serum (PMID 29698737)
- [trans-1,4-Bis(2-chlorobenzaminomethyl)cyclohexane Dihydrochloride results in decreased cholesterol biosynthetic process] which results in decreased abundance of Desmosterol, in Neural Stem Cells, Cell Line, Tumor (PMID 29698737)
